Reaction: cholesterol,NADPH:oxygen oxidoreductase (5alpha,6alpha-epoxidizing)
KEGG reaction R01452

Equation:
Cholesterol + Oxygen + NADPH + H+ <=> Cholesterol-5alpha,6alpha-epoxide + NADP+ + H2O

Compounds:
* H2O (C00001, H2O)
* NADPH (C00005, C21H30N7O17P3)
* NADP+ (C00006, C21H29N7O17P3)
* Oxygen (C00007, O2)
* H+ (C00080, H)
* Cholesterol (C00187, C27H46O)
* Cholesterol-5alpha,6alpha-epoxide (C15992, C27H46O2)

Substrate-product pairs:
* NADPH / NADP+ (RC00001)
* Cholesterol / Cholesterol-5alpha,6alpha-epoxide (RC00520)

Enzymes:
* (EC 1.14.13.-)
